APC (APC regulator of Wnt signaling pathway)
Homo sapiens, CollecTRI2

Regulator class: other regulator or complex
Content: signed links from curated resources and from text mining of abstracts (ExTRI2); counts in brackets are statements of an increase or a decrease

Activated targets (1):
- NOS2 (nitric oxide synthase 2): TRRUST; PMID 11935128

Repressed targets (7):
- AKT1 (AKT serine/threonine kinase 1): TRRUST; PMID 15888491
- AMHR2 (anti-Mullerian hormone receptor type 2): TRRUST; PMID 12724325
- DNMT1 (DNA methyltransferase 1): TRRUST; PMID 12538344
- MYC (MYC proto-oncogene, bHLH transcription factor): TRRUST; PMID 16510874
- ODC1 (ornithine decarboxylase 1): TRRUST, SIGNOR (0 up, 4 down); PMID 12112318
- PTGS2 (prostaglandin-endoperoxide synthase 2): TRRUST; PMID 10772828, 12566320, 11396184
- SGK1 (serum/glucocorticoid regulated kinase 1): TRRUST; PMID 18487207

Targets with no sign in the literature, given a negative sign by the database's default rules (4):
- DLG1 (discs large MAGUK scaffold protein 1): TRRUST; PMID 21858148
- KLF4 (KLF transcription factor 4): TRRUST; PMID 12387883
- BIRC5 (baculoviral IAP repeat containing 5): TRRUST; PMID 11751382
- F8 (coagulation factor VIII): TRRUST; PMID 12010799
